Reaction: Hematin + ABCB6 <-> Enzyme-ligand complex (SABIO-RK)

Homo sapiens: ABC-type heme transporter (EC 7.6.2.5), ABCB6 (Q9NP58). Source: Cryo-electron microscopy structure of human ABCB6 transporter (PMID 33007128).
  - ABCB6 + Hematin => Enzyme-ligand complex